Early and late negative regulatory pathways of IFN-Gamma-driven gene expression programs
The GAIT system: a gatekeeper of inflammatory gene expression. Rupak Mukhopadhyay, et al. Trends Biochem Sci. ;34(7):324-331. PMC3637685, F3

Early and late negative regulatory pathways of IFN-γ-driven gene expression programs. STAT1 and the GAIT complex regulate early transcription-induction (light red) and late translation-inhibition (light blue) regulons, respectively, with an intersection in both regulons (light violet). Dark red ellipses within the transcription-induction regulon denote early-IFN-γ-induced transcripts repressed by negative regulators of the JAK–STAT pathway (black); violet ellipses represent stable, IFN-γ-induced transcripts that evade transcriptional inhibition but are repressed by L13a (dark green) in the GAIT complex. Light blue ellipses denote transcripts induced by JAK–STAT-independent pathways, for example transcriptional induction by C/EBP-β. Abbreviations: IFN-γ-R, IFN-γ-receptor; PTP, protein tyrosine phosphatase.

Candidate Homo sapiens genes, from OCR of the figure and alias matching: JAK3, CEBPB, DAPK1, JAK1, DAPK3, TYK2, CISH, JAK2, STAT1
